EC 2.1.1.7: nicotinate N-methyltransferase (BRENDA)
Reaction: S-adenosyl-L-methionine + nicotinate = S-adenosyl-L-homocysteine + N-methylnicotinate
Class: Transferases > Transferring one-carbon groups > Methyltransferases
Synonyms: furanocoumarin 8-methyltransferase, furanocoumarin 8-O-methyltransferase, methyltransferase, nicotinate, nicotinate methyltransferase, nicotinic acid methyltransferase, NNMT, S-adenosyl-L-methionine:nicotinic acid-N-methyltransferase, trigonelline synthase
KEGG pathways: Tropane, piperidine and pyridine alkaloid biosynthesis
MetaCyc pathways: trigonelline biosynthesis

Protein in Glycine max: soybean [Upmeier 1988]; studied in [Chen 2004]
Natural substrates and products in Glycine max: S-adenosyl-L-methionine + nicotinate -> S-adenosyl-L-homocysteine + 1-methylnicotinate [Upmeier 1988]; S-adenosyl-L-methionine + nicotinate -> S-adenosyl-L-homocysteine + N-methylnicotinate (key enzyme in regulating the metabolic flux through the nicotinamide pathway) [Chen 2004]
Substrates and products in Glycine max: S-adenosyl-L-methionine + nicotinate -> S-adenosyl-L-homocysteine + 1-methylnicotinate (high specificity for nicotinate, no other pyridine derivative is a suitable methyl group acceptor) [Upmeier 1988]; S-adenosyl-L-methionine + nicotinate -> S-adenosyl-L-homocysteine + N-methylnicotinate (specific for nicotinic acid) [Chen 2004]
Metals and ions in Glycine max: no requirement for divalent cations [Upmeier 1988]
Inhibitors (-) in Glycine max: Hg2+ [Upmeier 1988]; Mg2+ (slight) [Upmeier 1988]; p-hydroxymercuribenzoate [Upmeier 1988]; S-adenosyl-L-homocysteine [Upmeier 1988]; SH-blocking reagents [Upmeier 1988]; Hg2+ (at 1 mM, reversible by 10 mM DTT) [Chen 2004]; parahydroxymercuric benzoate (at 0.1 mM, reversible by 10 mM DTT) [Chen 2004]
KM in Glycine max: 0.055 mM for S-adenosyl-L-methionine [Upmeier 1988]; 0.078 mM for nicotinate [Upmeier 1988]; 0.0125 mM for nicotinate (pH 7.0, 35°C) [Chen 2004]; 0.031 mM for S-adenosyl-L-methionine (pH 7.0, 35°C) [Chen 2004]
Specific activity in Glycine max: 0.0031 µmol/min/mg (purified enzyme) [Chen 2004]
Source tissue in Glycine max: cell suspension culture (heterotrophic) [Upmeier 1988]; leaf [Chen 2004]
Subunits in Glycine max: dimer (2 * 41500, SDS-PAGE) [Chen 2004]
Molecular weight in Glycine max: 90000 Da (ultracentrifugation, gel filtration) [Upmeier 1988]; 41500 Da (2 * 41500, SDS-PAGE) [Chen 2004]; 85000 Da (ge filtration) [Chen 2004]
pH optimum in Glycine max: 8 [Upmeier 1988]; 6.5 [Chen 2004]
pH range in Glycine max: 5-9 (pH 5.0: about 50% of maximum activity, pH 9.0: nearly inactive) [Upmeier 1988]; 4.3-8.8 (half-maximal activity at pH 5.4 and pH 7.5) [Chen 2004]
Temperature optimum in Glycine max: 35-40 °C [Upmeier 1988]; 40-45 °C [Chen 2004]
Temperature range in Glycine max: 40-50 °C (50% remaining activity at 50°C) [Chen 2004]
Stability in Glycine max: no stabilization by glycerol, 10-40% v/v, or nicotinic acid [Upmeier 1988]; sulfhydryl group protecting agents required for stabilization during purification [Upmeier 1988]; total loss of activity by freezing at -20°C [Upmeier 1988]; 10 mM DTT and 20% glycerol stabilize the unstable enzyme during purification and storage [Chen 2004]
Storage in Glycine max: 4°C, 24 h, N2-atmosphere [Upmeier 1988]; -20°C, purified enzyme, 20 mM Tris-HCl, pH 8.0, 20 mM DTT, 20% glycerol, stable for 14 days [Chen 2004]; 4°C, purified enzyme, 20 mM Tris-HCl, pH 8.0, 20 mM DTT, 20% glycerol, stable for 3 days [Chen 2004]; 4°C, purified enzyme, 20 mM Tris-HCl, pH 8.0, 20% glycerol, complete loss of activity within 24 h [Chen 2004]
Oxidation stability in Glycine max: rigorous exclusion of O2 by saturating the buffer with N2 allows partial stabilization during purification [Upmeier 1988]
Purification in Glycine max: 2650fold from leaves, to homogeneity, by ammonium sulfate fractionation, DEAE ion exchange chromatography, adenosine affinity chromatography, hydroxyl apatite chromatography, and gel filtration [Chen 2004]
Names used in Glycine max: NNMT [Chen 2004]; S-adenosyl-L-methionine:nicotinic acid-N-methyltransferase [Chen 2004]

Protein in Lemna aequinoctialis: 151, duckweed [Taguchi 1989]
Natural substrates and products in Lemna aequinoctialis: S-adenosyl-L-methionine + nicotinate -> S-adenosyl-L-homocysteine + 1-methylnicotinate [Taguchi 1989]
Inhibitors (-) in Lemna aequinoctialis: benzoic acid [Taguchi 1989]; heavy metal ions [Taguchi 1989]; Isonicotinic acid [Taguchi 1989]; Picolinic acid [Taguchi 1989]; Pyrazinamide [Taguchi 1989]; salicylic acid [Taguchi 1989]; Trigonelline (i.e. N-methylnicotinic acid) [Taguchi 1989]
KM in Lemna aequinoctialis: 0.055 mM for S-adenosyl-L-methionine (nicotinate) [Taguchi 1989]; 0.1 mM for S-adenosyl-L-methionine [Taguchi 1989]
pH optimum in Lemna aequinoctialis: 7 [Taguchi 1989]
Temperature optimum in Lemna aequinoctialis: 30 °C [Taguchi 1989]

Protein in Vigna radiata var. radiata: i.e. Vigna radiate [Zheng 2005]
Natural substrates and products in Vigna radiata var. radiata: S-adenosyl-L-methionine + nicotinate -> S-adenosyl-L-homocysteine + N-methylnicotinate (enzyme is involved in metabolism of nicotinic acid and nicotinamide, trigonelline and pyridine nucleotide pathway overview; product: i.e. trigonelline) [Zheng 2005]
Substrates and products in Vigna radiata var. radiata: S-adenosyl-L-methionine + nicotinate -> S-adenosyl-L-homocysteine + N-methylnicotinate [Zheng 2005]
Inhibitors (-) in Vigna radiata var. radiata: nicotinic acid and nicotinamide inhibit the growth of roots [Zheng 2005]
Specific activity in Vigna radiata var. radiata: determination of trigonelline content in vivo in seedlings during germination, overview [Zheng 2005]; 0.0000013 µmol/min/mg (crude extract of cotyledons) [Zheng 2005]; 0.0000032 µmol/min/mg (crude extract of embryonic axes) [Zheng 2005]
Source tissue in Vigna radiata var. radiata: seed (enzyme activity increases in embryonic axes, but decreases in cotyledons during germination) [Zheng 2005]; seedling (etiolated) [Zheng 2005]
pH optimum in Vigna radiata var. radiata: 7.6 (assay at) [Zheng 2005]
Temperature optimum in Vigna radiata var. radiata: 30 °C (assay at) [Zheng 2005]
Names used in Vigna radiata var. radiata: trigonelline synthase [Zheng 2005]

Protein in Arabidopsis thaliana: NANMT1 (Q9SCP7) [Li 2017]
Substrates and products in Arabidopsis thaliana: S-adenosyl-L-methionine + nicotinate -> S-adenosyl-L-homocysteine + N-methylnicotinate [Li 2017]
KM in Arabidopsis thaliana: 0.0387 mM for nicotinate (pH 7.5, 28°C) [Li 2017]
kcat in Arabidopsis thaliana: 3.52 s-1 for nicotinate (pH 7.5, 28°C) [Li 2017]
kcat/KM in Arabidopsis thaliana: 91 mM-1 s-1 for nicotinate (pH 7.5, 28°C) [Li 2017]
Function in Arabidopsis thaliana: physiological function (homozygous mutant lines show marked reductions in N-methylnicotinate accumulation in inflorescence tissues, whereas the levels of nicotinate, glucosylated nicotinate, nicotinate mononucleotide, and NAD are increased. Overexpressing lines have higher N-methylnicotinate content and lower nicotinate, glucosylated nicotinate, nicotinate mononucleotide, and NAD contents) [Li 2017]
Source tissue in Arabidopsis thaliana: product N-methylnicotinate accumulates predominantly in inflorescence tissues [Li 2017]; silique [Li 2017]; stem [Li 2017]
Names used in Arabidopsis thaliana: At3g53140 [Li 2017]; NANMT [Li 2017]; T4D2.70 [Li 2017]

Protein in Pisum sativum: pea [Joshi 1960]
Natural substrates and products in Pisum sativum: S-adenosyl-L-methionine + nicotinate -> S-adenosyl-L-homocysteine + 1-methylnicotinate (trigonelline biosynthesis) [Joshi 1960]
Substrates and products in Pisum sativum: S-adenosyl-L-methionine + nicotinate -> S-adenosyl-L-homocysteine + 1-methylnicotinate (product: i.e. trigonelline) [Joshi 1960]
KM in Pisum sativum: 0.4 mM for nicotinate [Joshi 1960]
Source tissue in Pisum sativum: seedling [Joshi 1960]
pH optimum in Pisum sativum: 6-7 [Joshi 1960]
pH range in Pisum sativum: 5.2-8.5 (about 55% of maximum activity at pH 5.2 and 8.5) [Joshi 1960]

Protein in Lemna aequinoctialis 151: 151, duckweed [Taguchi 1989]
Natural substrates and products in Lemna aequinoctialis 151: S-adenosyl-L-methionine + nicotinate -> S-adenosyl-L-homocysteine + 1-methylnicotinate [Taguchi 1989]

References:
[Joshi 1960] Joshi, J.G.; Handler, P. Biosynthesis of trigonelline (1960), J. Biol. Chem., 235, 2981-2983.
[Taguchi 1989] Taguchi, H.; Nishitani, H.; Okumura, K.; Shimabayashi, Y.; Iwai, K. Biosynthesis and metabolism of trigonelline in Lemna paucicostata 151 (1989), Agric. Biol. Chem., 53, 2867-2871.
[Upmeier 1988] Upmeier, B.; Gross, W.; Köster, S.; Barz, W. Purification and properties of S-adenosyl-L-methionine:nicotinic acid-N-methyltransferase from cell suspension cultures of Glycine max L (1988), Arch. Biochem. Biophys., 262, 445-454.
[Chen 2004] Chen, X.; Wood, A.J. Purification and characterization of S-adenosyl-L-methionine:nicotinic acid-N-methyltransferase from leaves of Glycine max (2004), Biol. Plant., 48, 531-535.
[Zheng 2005] Zheng, X.Q.; Hayashibe, E.; Ashihara, H. Changes in trigonelline (N-methylnicotinic acid) content and nicotinic acid metabolism during germination of mungbean (Phaseolus aureus) seeds (2005), J. Exp. Bot., 56, 1615-1623.
[Li 2017] Li, W.; Zhang, F.; Wu, R.; Jia, L.; Li, G.; Guo, Y.; Liu, C.; Wang, G. A novel N-methyltransferase in Arabidopsis appears to feed a conserved pathway for nicotinate detoxification among land plants and is associated with lignin biosynthesis (2017), Plant Physiol., 174, 1492-1504 .